Causal activity model. Organism: Homo sapiens.

1. receptor ligand activity, enabled by ANGPT1 [direct assay: PMID 16895971]
   input: TEK [PMID 16895971]
   part of: Tie signaling pathway (part of angiogenesis) [PMID 22342979]
   directly positively regulates (+) step 2 (TEK transmembrane receptor protein kinase activity) [direct assay: PMID 22342979]

2. transmembrane receptor protein kinase activity, enabled by TEK [direct assay: PMID 16895971]
   occurs in: plasma membrane (part of endothelial cell) [PMID 16895971]
   part of: Tie signaling pathway (part of angiogenesis) [PMID 22342979]
   indirectly positively regulates (+) step 3 (AKT1 protein serine/threonine kinase activity) [direct assay: PMID 22342979]

3. protein serine/threonine kinase activity, enabled by AKT1 [direct assay: PMID 10983986]
   part of: phosphatidylinositol 3-kinase/protein kinase B signal transduction [PMID 28147277]

Gene products: AKT1, ANGPT1, TEK

Model: ANGPT1 promotes angiogenesis via TIE2 signaling in endothelial cells (Human)